BRCC3 (BRCA1/BRCA2-containing complex, subunit 3)
Signalling relations curated in SPIKE. Organism: Homo sapiens.

Member of: UIMCI-BRCA1-BARD1 (complex); BRCC (complex); Abraxas-BRCA1 (complex); BECC (complex)
Downstream: BRCC3 inhibits (-) H2B by deubiqitination, acting on H2BC11 [Shao 2009, PMID 19202061]
Downstream: BRCC3 inhibits (-) H2A by deubiqitination, acting on H2AZ1 [Shao 2009, PMID 19202061]
Interacts with: BABAM1 (IP) [PMID 19615732]; SNAPC5 (IP) [PMID 16189514]; BABAM2 (Y2H) [PMID 17145710, 17353931, 19615732]